A lncRNA to repair DNA
A lncRNA to repair DNA. Jiri Lukas, et al. EMBO Rep. 2015 Nov;16(11):1413-1414. PMC4641492, Figure 1

(A) Upon DSB formation, the transient recruitment of hnRNPUL1 into a PAR-seeded protein assembly facilitates early sorting of repair factors. Sharma et al show that these early pathway decisions are modulated by DDSR1, which sequesters the anti-recombinogenic BRCA1/RAP80 complex away for DSBs. (B) Later during the DDR, the ATM–NF-κB signaling axis stimulates DDSR1 transcription to reinforce its role in mediating repair pathway choice and to balance p53 target gene expression. (C) Through enhanced sequestration of the BRCA1/RAP80 complex, the increased levels of DDSR1 foster DSB repair by HR. The abundant DDSR1 also binds hnRNPUL1, which may facilitate the transition from early to advanced stages of the DDR.

Text mining of the figure suggests these Homo sapiens genes: HNRNPUL1, BRCA1, ATM
